Organism: Homo sapiens
Location: Membrane; Multi-pass membrane protein
General function: Inorganic ion transport and metabolism
Specific function: Critical component of the visual transduction cascade, controlling the calcium concentration of outer segments during light and darkness. Light causes a rapid lowering of cytosolic free calcium in the outer segment of both retinal rod and cone photoreceptors and the light-induced lowering of calcium is caused by extrusion via this protein which plays a key role in the process of light adaptation. Transports 1 Ca(2+) and 1 K(+) in exchange for 4 Na(+)
Domains: Na_Ca_ex (PF01699)

Associated metabolites:
Calcium; Sodium

Gene Ontology:
Component: membrane part; integral to membrane; intrinsic to membrane; cell part
Process: establishment of localization; transport; transmembrane transport

References:
PMID 15489334, PMID 15164053, PMID 10662833

Protein: Sodium/potassium/calcium exchanger 2 (gene SLC24A2, UniProt Q9UI40, HMDBP03095, locus 9p22-p13); also called Na(+)/K(+)/Ca(2+)-exchange protein 2, Retinal cone Na-Ca+K exchanger, Solute carrier family 24 member 2